ECI1: pathway-derived functional interactions
Reactome functional interaction network. Organism: Homo sapiens.

- ECI1 is functionally linked, without direction, to [same complex, shared input] CLPP, CLPX, LONP1.